Tle5 (MGI:MGI:95806)
Organism: Mus musculus
Type: Gene Ontology causal activity model

Annotated activities:
- Tle5 acts causally upstream of or within negative regulation of DNA-templated transcription [direct assay: PMID 12050133]
- Tle5 acts causally upstream of or within regulation of growth [mutant phenotype: PMID 11984876]
- Tle5 acts causally upstream of or within skeletal system development [mutant phenotype: PMID 11984876]
- Tle5 acts causally upstream of or within regulation of transcription by RNA polymerase II (input Gnrh1) [genetic interaction: PMID 16002402]
- Tle5 has protein binding; input Six3 [physical interaction: PMID 12050133]
- Tle5 has protein binding; input Pou2f1 [physical interaction: PMID 16002402]
- Tle5 has protein binding; input Six6 [physical interaction: PMID 12050133]
- Tle5 has protein binding; input Msx1 [physical interaction: PMID 16002402]
- Tle5 has transcription corepressor activity [direct assay: PMID 12050133]
Other statements:
- Tle5 (located in nucleus (part of hypothalamus; part of CNS neuron (sensu Vertebrata))) [direct assay: PMID 16002402]
- Tle5 (located in nucleus) [direct assay: PMID 12050133]